Causal activity model. Organism: Homo sapiens.

1. histone H3K9me2/3 reader activity, enabled by CHD4 (part of NuRD complex) [direct assay: PMID 19624289]
   occurs in: chromatin [PMID 22215588]
   part of: negative regulation of transcription by RNA polymerase II [PMID 22215588]
   directly positively regulates (+) step 2 (CHD4 ATP-dependent chromatin remodeler activity) [direct assay: PMID 22215588]
2. ATP-dependent chromatin remodeler activity, enabled by CHD4 (part of NuRD complex) [direct assay: PMID 28977666]
   occurs in: chromatin [PMID 22215588]
   part of: negative regulation of transcription by RNA polymerase II [PMID 33859416]
   directly positively regulates (+) step 3 (HDAC1 protein lysine deacetylase activity) [direct assay: PMID 28977666]
3. protein lysine deacetylase activity, enabled by HDAC1 (part of NuRD complex) [direct assay: PMID 21957129, PMID 22783022]
   occurs in: chromatin [PMID 22783022]
   part of: negative regulation of transcription by RNA polymerase II [PMID 22783022]

Gene products: CHD4, HDAC1

Model: CHD4 acts both as a histone reader and chromatin remodeler in the NuRD complex (Human).